Kinetic measurements of one enzymatic reaction
Thermotoga maritima: Acting on amino acids and derivatives (EC 5.1.1), TM_0006 (Q9WXM1). Source: Discovery of a dipeptide epimerase enzymatic function guided by homology modeling and virtual screening (PMID 19000819).
  forward direction; rate law Michaelis-Menten; recombinant; pH 7.5, 28 °C; kcat/Km(L-Phenylalanyl-L-phenylalanine) 630 ± 110 M^-1 s^-1, Km(L-Phenylalanyl-L-phenylalanine) 0.00033 ± 4.6e-05 M, kcat 0.21 ± 0.031 s^-1

Reaction: L-Phenylalanyl-L-phenylalanine <-> L-Phenylalanyl-D-phenylalanine (SABIO-RK)
MetaNetX Reaction: MNXR131004